Origin of CAFs are complex, diverse, and heterogeneous
Revisiting the role of cancer-associated fibroblasts in tumor microenvironment. Xiaolei Lan, et al. Front Immunol. 2025;16(NA). PMC12043473, F3

The origin of CAFs are complex, diverse, and heterogeneous. CAFs originate from a variety of sources, including resident fibroblasts, epithelial cells, endothelial cells, bone marrow-derived mesenchymal stem cells (MSCs), hematopoietic stem cells (HSCs), cancer stem cells (CSCs), adipocytes, pericytes, and stellate cells. Each origin is associated with distinct signaling pathways

Possible Homo sapiens genes, matched automatically to the figure's text: MSC, STAT3, CXCL12
